Organism: Homo sapiens
EC: 2.4.1.41
Location: Single-pass type II membrane protein; Golgi apparatus; Golgi stack membrane
General function: Cell wall/membrane/envelope biogenesis
Specific function: Catalyzes the initial reaction in O-linked oligosaccharide biosynthesis, the transfer of an N-acetyl-D-galactosamine residue to a serine or threonine residue on the protein receptor. Has activity toward HIV envelope glycoprotein gp120, EA2, Muc2 and Muc5. Probably glycosylates fibronectin in vivo. Glycosylates FGF23. Plays a central role in phosphate homeostasis.
Domains: Glycos_transf_2 (PF00535), Ricin_B_lectin (PF00652)

Reactions:
UDP-N-acetyl-alpha-D-galactosamine + polypeptide = Uridine 5'-diphosphate + N-acetyl-alpha-D-galactosaminyl-polypeptide (experimental data)
UDP-N-acetyl-D-galactosamine + Protein serine = UDP+Tn antigen (experimental data; R05907)

Associated metabolites:
Calcium; Manganese; Uridine diphosphate-N-acetylgalactosamine; Uridine 5'-diphosphate; Lactosamine; UDP-N-acetyl-alpha-D-galactosamine

Pathways:
Mucin type O-glycan biosynthesis (map00512); protein glycosylation

Gene Ontology:
Biological process: post-translational protein modification; O-glycan processing; protein O-linked glycosylation via serine; protein O-linked glycosylation via threonine
Cellular component: integral to membrane; nucleus; Golgi membrane; perinuclear region of cytoplasm; Golgi cisterna membrane
Molecular function: calcium ion binding; manganese ion binding; polypeptide N-acetylgalactosaminyltransferase activity

References:
PMID 15815621, PMID 15489334, PMID 8663203, PMID 9295285, PMID 9394011, PMID 12708471, PMID 15133511, PMID 15599692, PMID 16638743

Protein: Polypeptide N-acetylgalactosaminyltransferase 3 (gene GALNT3, UniProt Q14435, HMDBP00995, locus 2q24-q31); also called GalNAc-T3, Polypeptide GalNAc transferase 3, Protein-UDP acetylgalactosaminyltransferase 3, UDP-GalNAc:polypeptide N-acetylgalactosaminyltransferase 3, pp-GaNTase 3